GMP biosynthesis in Lactobacillus johnsonii (strain CNCM I-12250 / La1 / NCC 533)

Class: Purine metabolism

Sub-pathway: GMP from XMP (L-Gln route)
Step 1 of 1: GMP synthase [glutamine-hydrolyzing], gene guaA (LJ_0229), UniProt Q74LF7, EC 6.3.5.2
  XMP + L-glutamine + ATP + H2O = GMP + L-glutamate + AMP + diphosphate + 2 H(+) [RHEA:11680]
  Function: Catalyzes the synthesis of GMP from XMP.
  Evidence for the pathway: by sequence model
